B3galt4 (Beta-1,3-galactosyltransferase 4, Q9Z0F0), Mus musculus

Lipid metabolism enzyme curated in SwissLipids (SLP:000001417). Curated reactions: 2.

1. UDP-alpha-D-galactose + Ganglioside GM2 => UDP + β-D-galactosyl-(1→3)-β-D-galactosaminyl-(1→4)-[ α-N-acetylneuraminosyl-(2→3)]-β-D-galactosyl-(1→4)-β-D-glucosyl-(1↔1ʼ)-ceramide + H+ (RHEA:48281)
2. UDP-alpha-D-galactose + Ganglioside GM2 (d18:1) => UDP + H+ + Ganglioside GM1 (d18:1) (RHEA:16774)